One subsystem of iLF82_1304, a genome-scale metabolic model of Escherichia coli LF82: 3 reactions and 5 genes.

- D Galactosamine [periplasm] + Phosphoenolpyruvate [cytosol] => D Galactosamine 6 phosphate [cytosol] + Pyruvate [cytosol]. D Galactosamine transport via PEPPyr  periplasm, encoded by LF82_514 and agaB [LF82_0045] and agac [LF82_0046] and agad [LF82_0047].
- D Galactosamine 6 phosphate + H2O => Ammonium + D-Tagatose 6-phosphate in the cytosol. N Acetyl D Galactosamine 6 phosphate isomerase (EC 5.3.1.-), encoded by agaI [LF82_0048].
- N Acetyl D galactosamine 6 phosphate + H2O => D Galactosamine 6 phosphate + Ammonium in the cytosol. D Galactosamine 6 phosphate isomerase, encoded by agaI [LF82_0048].

Subsystem: Alternate Carbon source